Organism: Salmonella arizonae (strain ATCC BAA-731 / CDC346-86 / RSK2980)

Member: Glycogen synthase, gene glgA (SARI_04093), UniProt A9MMA3, EC 2.4.1.21
  [(1->4)-alpha-D-glucosyl](n) + ADP-alpha-D-glucose = [(1->4)-alpha-D-glucosyl](n+1) + ADP + H(+) [RHEA:18189]
  Evidence for the pathway: by sequence model
Member: 1,4-alpha-glucan branching enzyme GlgB, gene glgB (SARI_04090), UniProt A9MMA0, EC 2.4.1.18
  Transfers a segment of a (1->4)-alpha-D-glucan chain to a primary hydroxy group in a similar glucan chain.
  Evidence for the pathway: by sequence model
Member: Glucose-1-phosphate adenylyltransferase, gene glgC (SARI_04092), UniProt A9MMA2, EC 2.7.7.27
  alpha-D-glucose 1-phosphate + ATP + H(+) = ADP-alpha-D-glucose + diphosphate [RHEA:12120]
  Regulation: Allosterically activated by fructose-1,6-bisphosphate (F16BP) and inhibited by AMP.
  Evidence for the pathway: by sequence model

Pathway: glycogen biosynthesis (glycan biosynthesis) in Salmonella arizonae (strain ATCC BAA-731 / CDC346-86 / RSK2980).
